Transcriptome study on Macrobrachium nipponense hepatopancreas experimentally challenged with white spot syndrome virus (WSSV)
A transcriptome study on Macrobrachium nipponense hepatopancreas experimentally challenged with white spot syndrome virus (WSSV). Caiyuan Zhao, et al. PLoS One. 2018;13(7):e0200222. PMC6034857, F10

Red boxes indicate significantly increased expression. Green boxes indicate significantly decreased expression. Yellow boxes indicate both significantly increased and decreased expression. Blue boxes indicate unchanged expression.

Text mining of the figure suggests these Homo sapiens genes: MTOR, EIF4E, EBP, RHEB, TSC2, BCR, SYK, CD19, RBL2, PTEN, BAD, MEI1, RXRA, MDM2, TSC1, EIF4B, IRS1, CLU, ME1
